L-Rhamnose (cpd00396) in ModelSEED biochemistry

formula C6H12O5, charge 0, mass 164.0; SMILES C[C@@H]1OC(O)[C@H](O)[C@H](O)[C@H]1O; InChIKey SHZGCJCMOBCMKK-JFNONXLTSA-N

Synonyms: 6-Deoxy-L-mannose; L-(+)-rhamnose; L-Mannomethylose; L-Rhamnopyranose; L-rhamnopyranose

KEGG C00507; MetaCyc L-rhamnopyranose, L-rhamnose; ChEBI 62346; BiGG rmn

Formed in:
- H+ [outside] + L-Rhamnose [outside] <=> H+ [inside] + L-Rhamnose [inside] (rxn05646)
- L-Rhamnose [inside] <=> L-Rhamnose [outside] (rxn09229)
- Phosphate + beta-D-Galactosyl-(1->4)-L-rhamnose <=> D-Galactose 1-phosphate + L-Rhamnose (rxn16474, EC 2.4.1.247)
- Phosphate + 3-O-alpha-D-glucopyranosyl-L-rhamnopyranose <=> L-Rhamnose + beta-D-Glucose 1-phosphate (rxn23363, EC 2.4.1.-, 2.4.1.282)
- 3 H2O + Dioscin => D-Glucose + 2 L-Rhamnose + Diosgenin (rxn40339, EC 3.2.1.189)
- 2 H2O + Dioscin => 2 L-Rhamnose + Diosgenin 3-O-beta-D-glucopyranoside (rxn40340, EC 3.2.1.190)
- H2O + 2-O-(4-deoxy-beta-L-threo-hex-4-enopyranuronosyl)-alpha-L-rhamnopyranose <=> L-Rhamnose + 5-Dehydro-4-deoxy-D-glucuronate (rxn41073, EC 3.2.1.172)
- 2 H2O + Ginsenoside Re => D-Glucose + L-Rhamnose + Ginsenoside F1 (rxn42425, EC 3.2.1.194)
- H2O + ginsenoside Rg2 <=> L-Rhamnose + ginsenoside Rh1 (rxn43409)
- Rhamnogalacturonans-I <=> Galactose + D-Galacturonate + L-Rhamnose + L-Arabinofuranose (rxn43579)
- 2 H2O + ginsenoside Rg2 => D-Glucose + L-Rhamnose + Protopanaxatriol (rxn44670)
- 2 H2O + 3-O-[alpha-L-Rha-(1->4)-[alpha-L-Rha-(1->2)]-beta-D-Glc]-diosgenin => 2 L-Rhamnose + 3-O-beta-D-glucosyl-diosgenin (rxn45547, EC 3.2.1.190)
- 3 H2O + 3-O-[alpha-L-Rha-(1->4)-[alpha-L-Rha-(1->2)]-beta-D-Glc]-diosgenin => D-Glucose + 2 L-Rhamnose + (3beta,25R)-spirost-5-en-3-ol (rxn45667, EC 3.2.1.189)
- H2O + Ginsenoside Re <=> L-Rhamnose + Sanchinoside C1 (rxn47888)
- H2O + 2-O-(4-deoxy-beta-L-threo-hex-4-enopyranuronosyl)-alpha-L-rhamnopyranose <=> L-Rhamnose + 5-keto-4-deoxyuronate (rxn49979)
- H2O + (20S)-ginsenoside Re <=> L-Rhamnose + Sanchinoside C1 (rxn51244)
Consumed in:
- Quercetin + L-Rhamnose => H2O + H+ + Quercitrin (rxn01760, EC 3.2.1.66)
- L-Rhamnose <=> L-Rhamnulose (rxn01761, EC 5.3.1.14)
- L-Rhamnose <=> L-Rhamnofuranose (rxn01762)
- Quercetin + L-Rhamnose => H2O + H+ + quercetin 3-O-rhamnoside (rxn33476, EC 3.2.1.66)